Curated chemical-gene interactions, Comparative Toxicogenomics Database
Organism: Homo sapiens

The compound results in increased activity of protein:
- HSF1 (PMID 34170685)

Interactions in context:
- the compound inhibits the reaction [HRAS protein mutant form results in increased expression of CCND1 protein] (PMID 27517622)
- the compound inhibits the reaction [HRAS protein mutant form results in increased expression of FOXM1 protein] (PMID 27517622)
- the compound inhibits the reaction [HRAS protein mutant form results in increased expression of NFE2L2 protein] (PMID 27517622)
- the compound inhibits the reaction [HRAS protein mutant form results in increased expression of PRDX1 protein] (PMID 27517622)

Compound: siomycin A (MeSH C024711)
